Reaction: 10-Hydroperoxyoctadeca-8,12-dienoic acid <-> Unknown + 10-Oxodec-8-enoic acid (SABIO-RK)

Homo sapiens: prostaglandin-I synthase (EC 5.3.99.4), PTGIS (Q16647). Source: Characterization of heme environment and mechanism of peroxide bond cleavage in human prostacyclin synthase (PMID 16406803).
  - 10-Hydroperoxyoctadeca-8,12-dienoic acid => 10-Oxodec-8-enoic acid + Unknown; tissue aorta